Automatic matches of the figure's words to Homo sapiens gene names (unchecked): HGF, CXCR3, CXCL1, GLS, IL1B
Automatic matches of the figure's words to Mus musculus gene names (unchecked): Hgf, Cxcr3, Cxcl1, Gls, gs, Gs

Caption: Mechanisms underlying the effects of microbiota, immunology and neuroinflammation on ASD. In periphery, microbiome and immune disorders in individuals with autism can lead to the change of peripheral immune environment. In the brain, abnormal proliferation and activation of glial cells can induce the secretion of cytokines and may cause vascular-endothelial dysfunction. Disorders in the periphery and brain all can affect brain functional connections and density of dendritic spines. Alterations in expression of immune mediators in the brain and at synapse, including cytokines and MHCI molecules. Notably, glutamate and cytokine receptors downstream signalling may converge upon the mTORC1 pathway, further regulating translation, synapse formation and plasticity. MHCI major histocompatibility complex class I molecules, mTORC1 mammalian target of rapamycin complex 1
Paper: Signalling pathways in autism spectrum disorder: mechanisms and therapeutic implications. Chen-Chen Jiang, et al. Signal Transduct Target Ther. 2022;7:229. PMC9273593, F6
Pathway figure: Signalling pathways in autism spectrum disorder: mechanisms and therapeutic implications
